CtsR regulon
Streptococcus gordonii str. Challis substr. CH1, RegPrecise 3

Biological process: Heat shock response
Effector: Heat shock
Regulator family: CtsR
Regulator locus tag: SGO_1999
Regulog: CtsR - Streptococcaceae
Regulator type: Transcription factor
Regulation mode: repressor
Size: 6 genes in 4 operons
Method: comparative genomics reconstruction; positions are relative to the first gene's start codon

Regulated operons:
Operon ctsR-clpC
  Site: TTAGTCAAAGATAGTCAATGTCAA at -110 (score 0.5)
  ctsR (SGO_1999): Stress and heat shock response transcriptional regulator CtsR, CtsR family
  clpC (SGO_1998): ATP-dependent Clp protease ATP-binding subunit ClpC
Operon clpE
  Site: TAAAGTTTGACTATTTTTGACCAA at -65 (score 6.9)
  clpE (SGO_0688): ATP-dependent Clp protease, ATP-binding subunit ClpE
Operon groS-groL
  Site: TTTTTCTTGACTATTTTTGACCAA at -96 (score 6.9)
  groS (SGO_1886): Heat shock protein 60 family co-chaperone GroES
  groL (SGO_1885): Heat shock protein 60 family chaperone GroEL
Operon clpP
  Site: AAAAATTTGACCTTTATTGACCAA at -103 (score 6.6)
  clpP (SGO_1632): ATP-dependent Clp protease proteolytic subunit (EC 3.4.21.92)
